Representative simplified scheme summarizing the main findings discussed
Nitric oxide and hydrogen sulfide: the gasotransmitter paradigm of the vascular system. Giuseppe Cirino, et al. Br J Pharmacol. 2017 Nov;174(22):4021-4031. PMC5660007, F1

Representative simplified scheme summarizing the main findings discussed. The diagram outlines the interaction between NO and H2S in physiological (HEALTHY) and pathological (IBVD) conditions. HEALTHY: In endothelium, eNOS is bound to CAV‐1, a resident protein of caveolae that keeps eNOS in a less active state. When intracellular Ca2+ rises, Ca2+‐calmodulin complex is formed and binds eNOS. This event contributes to the displacement of eNOS from the negative control of CAV‐1, leading to enzyme activation and NO production. At the same time, Ca2+‐calmodulin complex also activates CSE, leading to H2S biosynthesis. Being gases, NO and H2S diffuse into smooth muscle cells reaching their own targets: sGC for NO and PDE for H2S. NO activates sGC leading to cGMP increase, while H2S inhibits PDE reducing cGMP degradation. cGMP, by interacting with PKG, activates the downstream signalling that leads to vasodilatation. In addition, H2S acts as an opener of KATP channels, expressed on smooth muscle cells leading to efflux of K+ ions from the cells. This event reduces calcium influx into the cells contributing to vessel relaxation. CSE is also expressed in smooth muscle cells where it actively produces H2S. IBVD: vascular diseases are characterized by an overproduction of ROS that induce oxidative stress. This condition damages the endothelium, impairing both eNOS and CSE activity with consequent reduction of both NO and H2S biosynthesis. The oxidative stress can also affect KATP channel activity. The limited amount of NO provided by a damaged endothelium, still can activate the signal transduction pathway relying on the contribution of smooth muscle cell‐generated H2S that in turn, by inhibiting PDE, allows a production of cGMP within the threshold necessary to trigger the downstream signal. Solid line: activation; dotted line: inhibition.

Possible Homo sapiens genes, matched automatically to the figure's text: PDE4A, PDE3A, PDE3B, SGCB, PDE4C, PDE1C, PDE7B, PDE11A, PDE1A, SLC2A1, PDE2A, PRKG1, CAV1, PDE9A, NOS3, PDE10A, PDE8A, PDE6A, PDE6B, PDE8B, PDE4D, PDE4B, NONO, PDE1B, PDE7A, PDE6C, TSTD1
